Relations of Homo sapiens CMTR1 in Comparative Toxicogenomics Database, through Pathway Commons

CMTR1 is affected by 2,2',4,4'-Tetrabromodiphenyl ether [PMID 31675489]; 2,4,6-tribromophenol [PMID 31675489]; 3,3',5,5'-tetrabromobisphenol A [PMID 31675489]; FR900359 [PMID 37730182]; Resveratrol [PMID 23557933]; Vitamin E [PMID 19244175]; acrylamide [PMID 32763439]; aflatoxin B1 [PMID 27153756]; all-trans-retinoic acid [PMID 33167477]; benzo[a]pyrene [PMID 27901495]; bisphenol A [PMID 31601247, 31675489]; caffeine [PMID 35688186]; carbamazepine [PMID 25979313]; coumarin [PMID 35688186]; decabromodiphenyl ether [PMID 31675489]; diazinon [PMID 22964155]; ivermectin [PMID 32959892]; paracetamol [PMID 21420995]; temozolomide [PMID 31758290]; testosterone [PMID 33359661].